GNGT1
Organism: Homo sapiens
Identifier: P63211
Protein name: Guanine nucleotide-binding protein G(T) subunit gamma-T1

Regulation collected from pathway and interaction resources:
- GNB1 (Guanine nucleotide-binding protein G(I)/G(S)/G(T) subunit beta-1) activates GNGT1 [Cui2007, DIP, HINT, HPRD, Lit-BM-17, SPIKE, Wang; PMID 8636150, 12782285, 25675501, 33633398, 33961781, 35501348, 19168127, 9789084, 10360181]
- F2 (Prothrombin) acts on GNGT1 [ACSN, Wang; PMID 14652070, 15707890]
- FZD3 (Frizzled-3) activates GNGT1 [SIGNOR; PMID 17251915]
- SMO (Protein smoothened) activates GNGT1 [SIGNOR; PMID 16885213]
- Signalling regulators without a cited paper, each activates GNGT1: AGA, AKT1, CXCL12, PAWR [Cui2007, Wang]; ARRB1, CXCR4, F2RL3, GRK4, PRKACB, PRKACG, PRKAR1A, PRKAR1B, PRKAR2A, PRKAR2B, PRKCA, PRKCB [Wang]
- E2F4 (Transcription factor E2F4) regulates transcription of GNGT1 [HTRIdb; PMID 17531812]
- Binding partners, no direction known: AGTR2 [Cui2007, Wang]; CCR3 [Cui2007, Wang]; GNA12 [Cui2007, Wang]; GNA13 [Cui2007, Wang]; GNAI1 [Cui2007, HINT, Wang; PMID 33633398]; GNAQ [Cui2007, Wang]; GNB2 [HINT, HPRD; PMID 33961781, 8636150]; GNB3 [DIP, HINT; PMID 8636150, 33961781]; PRB3 [Cui2007, Wang]; S1PR1 [Cui2007, Wang]

Intercellular roles and location: intracellular, plasma membrane